Text mining of the figure suggests these Homo sapiens genes: LRP5, LRP6, CTNNB1, APC

Caption: The canonical Wnt/β-catenin signaling pathway. (A) In the absence of Wnt signaling, an intracellular complex organized around the scaffold Axin binds APC, CK1α, GSK-3, and β-catenin. CK1α phosphorylates β-catenin at a “priming” site that then engages GSK-3, which phosphorylates a series of adjacent serines and threonines. Phosphorylated β-catenin is then ubiquitylated and degraded by the proteosome. As a result, Wnt target genes are repressed by a nuclear complex that includes TCF transcription factors and Grg/TLE co-repressors. (B) Wnt protein binding to the cysteine rich domain (CRD) of Frizzled proteins (7-pass integral membrane receptors) and LRP5/6 co-receptors (single pass) triggers phosphorylation of the C terminal domain of LRP5/6 by GSK-3 and CK1. Phosphorylated LRP5/6 recruits the Axin complex to the inner face of the cell membrane. At the same time, APC dissociates from the complex. These early steps in signaling cause GSK-3 inhibition and β-catenin stabilization. Accumulated β-catenin enters the nucleus, displaces the Grg/TLE co-repressor, and activates Wnt target gene transcription. (Diagrams made with BioRender).
Paper: When You Come to a Fork in the Road, Take It: Wnt Signaling Activates Multiple Pathways through the APC/Axin/GSK-3 Complex. Chenchen Li, et al. Cells. 2023 Sep;12(18):2256. PMC10528086, F1
Pathway figure: When You Come to a Fork in the Road, Take It: Wnt Signaling Activates Multiple Pathways through the APC/Axin/GSK-3 Complex
